Automatic matches of the figure's words to Homo sapiens gene names (unchecked): TRIM26, CTNNB1, TRIM44, GSK3B, TRIM11, MTOR, STAT3, TRIM45, TRIM31, TRIM47, TRIM59, TRIM32, TRIM27, TRIM66
Automatic matches of the figure's words to Mus musculus gene names (unchecked): Trim26, Ctnnb1, Trim44, Gsk3b, Myc, Trim11, Mtor, Stat3, Trim45, Trim31, Trim47, Trim59, Trim32, Trim27, Trim66

Caption: TRIMs in other signaling pathways. Relationship between TRIM family members and the AKT, MAPK, Wnt/β-catenin signaling pathways in different tumors and their regulatory mechanisms. Knockdown of TRIM proteins is indicated by a lightened color of the same pattern. AKT signaling pathway (red): Knockdown of TRIM26 significantly reduced the levels of p-Akt, p-GSK3β, β-catenin and c-Myc in bladder cancer cells, and inhibited the proliferation, invasion and migration of bladder cancer cells by inhibiting the Akt/GSK3β/β-catenin pathway. TRIM44 is involved in the phosphorylation of the AKT/mTOR signaling pathway and its downstream target gene STAT3, which significantly promotes the proliferation, migration and invasion of human esophageal cancer cells. Knockdown of TRIM47, TRIM31 and TRIM59 inhibited tumorigenesis and development by inhibiting the PI3K/AKT pathway. TRIM32 promotes cell growth by enhancing AKT activity and glucose transport. TRIM27 promotes EMT and activates p-Akt to promote cell proliferation, invasion and migration.
Paper: The roles and targeting options of TRIM family proteins in tumor. Yuxin Zhang, et al. Front Pharmacol. 2022;13:999380. PMC9561884, F5
Pathway figure: Roles and targeting options of TRIM family proteins in tumor
